Rnf114: innate immunity interactions
Curated in InnateDB. Organism: Mus musculus.

- Irf8 interacts with Rnf114 (physical association; Rnf114 dna). chromatin immunoprecipitation array, macrophage, ascites, PMID 21731497